Possible Homo sapiens genes, matched automatically to the figure's text: PDK2, SMO, SSTR3, ADCY3

Caption: Schematic representation of the primary cilium as a specialized signaling domain. The ciliary membrane concentrates sensory and signaling machinery, including ion channels, GPCRs, and adenylyl cyclases, which converge to generate and maintain pools of second messengers (Ca2+, cAMP) that are distinct from the cell body. Outgoing signals from the cilium regulate cell body function, though the precise molecular signals downstream of ciliary metabolic GPCRs remain unmapped and are likely pathway-specific. Other unexplored signaling axes may involve communication between the cilium and other organelles such as mitochondria. For comparison, the plasma membrane harbors a distinct glycolytic metabolon where localized glucose metabolism regulates KATP channel closure to drive Ca2+ influx and insulin exocytosis. Key mechanistic questions addressed in the review are highlighted in the call-out box
Paper: Compartmentalized nutrient and hormone sensing in β-cells: the role of primary cilia. Jing W. Hughes, et al. Physiology (Bethesda). 2026 Jul 01;41(4). PMC12875570, F2
Pathway figure: Beta-cell primary cilium as a semi-autonomous signaling compartment
